A lipid-related gene of Arabidopsis thaliana (LIPID MAPS Proteome Database).

Summary: Physically interacts with ALA3, and is required for the phospholipid translocase activity of ALA3.
Function: Required for the lipid transport activity of the ALA/ALIS P4-ATPase complex. {ECO:0000269 PubMed:18344284, ECO:0000269 PubMed:20053675}.
Similarity: Belongs to the CDC50/LEM3 family. {ECO:0000305}.
Subcellular Location: Golgi apparatus membrane; Multi-pass membrane protein. Prevacuolar compartment membrane; Multi-pass membrane protein. Endoplasmic reticulum membrane; Multi-pass membrane protein. Note=In a heterologous system, the final intracellular localization after exit from the endoplasmic reticulum is the prevacuolar compartment in the presence of ALA2 and the Golgi in the presence of ALA3.
Subunit: Associates with ALA3 to form a stable complex. Interacts with ALA2 in a heterologous system. {ECO:0000269 PubMed:18344284, ECO:0000269 PubMed:20053675}.
Tissue Specificity: Expressed in roots, leaves, stems, flowers and siliques. Found in petals and sepals, but not in reproductive tissues. In siliques, detected in the upper part of the seed pod and in the area between the seed pod and the stem, but not in developing seeds. Strong expression in vascular shoot tissues and in stomatal guard cells of young rosettes leaves. In roots, expressed in cells surrounding the xylem and in central and peripheral columella cells. {ECO:0000269 PubMed:18344284}.
GO process: phospholipid transport (IDA)
GO component: Golgi apparatus (IDA); endoplasmic reticulum (IEA); integral component of membrane (IEA)
Domains: CDC50/LEM3 family

Name of this entry: ALIS1, ALA-interacting subunit 1 (Arabidopsis thaliana).